Possible Homo sapiens genes, matched automatically to the figure's text: ATR, ATRIP, TOPBP1, RAD17, REV1

Caption: Pol κ has three mechanisms: primer synthesis, 9-1-1 recruitment, and Rad17 stabilization. REV1 is dispensable for the recruitment of ATR, ATRIP, TopBP1, 9-1-1, and RPA onto stalled forks, but is important for Chk1 phosphorylation by activated ATR. Please see the text for details.
Paper: Cell-free Xenopus egg extracts for studying DNA damage response pathways. STEVEN CUPELLO, et al. Int J Dev Biol. ;60(7-8-9):229-236. PMC5071109, F4
Pathway figure: Cell-free Xenopus egg extracts for studying DNA damage response pathways
